SCMH1: innate immunity interactions
Curated in InnateDB. Organism: Homo sapiens.

BMI1 physically associates with SCMH1 (physical association). coimmunoprecipitation, epithelial cell, prostate gland, PMID 24457600
RNF2 (RING1B) physically associates with SCMH1 (physical association). anti bait coimmunoprecipitation, epithelial cell, prostate gland, PMID 24457600